Pathway figure: Mitochondrial apoptosis pathway
Paper: Unlocking Pandora's box: personalising cancer cell death in non-small cell lung cancer. Dean A Fennell, et al. EPMA J. 2012;3(1):6-6. PMC3422179, F1
Candidate Homo sapiens genes, from OCR of the figure and alias matching: CASP14, CASP12, CASP9, BAX, CASP2, CASP8, BCL2, HTRA2, BAK1, CASP7, CASP1, DIABLO, CASP3, CASP10, CASP4, CASP5, CASP6

Caption: Mitochondrial apoptosis pathway. Mitochondria are effectors for cell death following inhibition of growth factor-addicted survival pathways linked to somatic oncogene mutations (eg., EGFR). BH3-only proteins are unleashed and lead to the activation of the mitochondrial apoptosis pathway. Proapoptotic signalling is indicated in green, anti-apoptotic in red.
